SynGO synapse annotation of Cacna2d1
GO-CAM causal activity model. Organism: Rattus norvegicus.
Rationale: Preembedding immunogold electron microscopy (EM) on lamina I-III of L4-L6 spinal cord sections was used to study the subcellular localization of alpha_2 delta-1. Alpha_2 delta-1 was observed at the plasma membrane of presynaptic nerve terminals of DRG neurons, at the plasma membrane of postsynaptic dorsal horn neurons and also at intracellular dendritic sites (Fig 1E, F). 27/4/2017 Pim - In discussion with the expert we have establised that PMID:20080692 (Fig.4G) shows that the Ca-channel alpha_2 delta-1 subunit may have a TM domain predicted, but that A GPI anchor provides most likely the link to the plasma membrane. We have selected the term "anchored component of postsynaptic membrane" accordingly.. Experimental description: Male Sprague Dawley rats used.
Gene products: Cacna2d1

Annotated activities:
1. activity of Cacna2d1 [electron microscopy, immunodetection assay: PMID 19339603]
   occurs in: postsynaptic membrane (part of glutamatergic synapse (part of spinal cord)) [PMID 19339603]